Valine, leucine, and isoleucine metabolism in an organism that the file does not name
Subsystem of OptFlux repository model iLB1027, a genome-scale metabolic model of an organism that the file does not name. It holds 1 reaction and 1 gene.
The model file names no subsystems; reactions are grouped by the subsystem or pathway that their identifiers have in BiGG, VMH, KEGG or MetaCyc, so a group may be only a fragment of its pathway.

- 3-Methyl-2-oxobutanoic acid + H2O + Acetyl-CoA -> CoA + H+ + 3-Carboxy-3-hydroxy-4-methylpentanoate in the chloroplast. 2-isopropylmalate synthase, chloroplast (EC 2.3.3.13), encoded by G_305715.